Ligand: Fgf10
Organism: Mus musculus
Protein name: Fibroblast growth factor 10

Receptors in cell-cell communication lists:
1. Fgfr2 (Fibroblast growth factor receptor 2): listed by Baccin 2020, Cain 2020, CellChatDB v2, CellTalkDB, ConnectomeDB2025, Ding 2016, LIANA mouse consensus, NicheNet v1, Skelly 2018, Yuzwa 2016; FGF signalling; secreted signaling; inferred from the human pair; GrowthFactor; ecm ligand; curators' verdict: not expressed; PMID 4393358, 28981091, 9582367, 16597617, 12591959
2. Fgfr1 (Fibroblast growth factor receptor 1): listed by Cain 2020, CellChatDB v2, CellTalkDB, ConnectomeDB2025, Ding 2016, LIANA mouse consensus, NicheNet v1, OmniPath ligrecextra, Skelly 2018; FGF signalling; secreted signaling; inferred from the human pair; PMID 4393358, 23403721, 16597617, 25772309, 30809251
3. Fgfr3 (Fibroblast growth factor receptor 3): listed by Cain 2020, CellTalkDB, Ding 2016, NicheNet v1, Skelly 2018; PMID 16597617, 10821861
4. Fgfr4 (Fibroblast growth factor receptor 4): listed by Cain 2020, NicheNet v1, Skelly 2018
5. Fgfrl1 (Fibroblast growth factor receptor-like 1): listed by ConnectomeDB2025, LIANA mouse consensus, NicheNet v1; inferred from the human pair; predicted; PMID 19920134
6. A0A0J9YUX1: listed by OmniPath ligrecextra
7. A0A0R4IZY3: listed by OmniPath ligrecextra
8. E9QK53: listed by OmniPath ligrecextra; stimulation; PMID 16597617, 17145710, 21071413, 8663044, 12591959, 25772309, 25241761, 9582367, 10339576, 23331499
9. Pik3cb (Phosphatidylinositol 4,5-bisphosphate 3-kinase catalytic subunit beta isoform): listed by NicheNet v1; predicted